Pathway: Antibiotic biosynthesis
Organism: Streptomyces bikiniensis

Class: Antibiotic biosynthesis

Member: dTDP-4-dehydro-6-deoxyglucose 3-epimerase, gene chmJ, UniProt Q5SFD1, EC 5.1.3.27
  dTDP-4-dehydro-6-deoxy-alpha-D-glucose = dTDP-4-dehydro-6-deoxy-alpha-D-allose [RHEA:36971] PMID:23116432
  Function: Involved in the biosynthesis of dTDP-6-deoxy-D-allose, an intermediate in the biosynthesis of mycinose, which is one of the two unusual sugars attached to the 16-membered macrolactone ring of the aglycone antibiotic chalcomycin. Catalyzes the conversion of dTDP-4-oxo-6-deoxyglucose to dTDP-4-oxo-6-deoxyallose, via a C-3 epimerization.
  Evidence for the pathway: curator inference (PMID:15561847)
